Candidate Homo sapiens genes, from OCR of the figure and alias matching: FYN, SRC, CDH5, RAC1, PAK1, XPA

Caption: Signaling pathway activated by OxPAPC. OxPAPC binds to cell membrane chaperon GRP78 and its cofactor HTJ-1 to activate Src/Fyn kinase(s) and its downstream target Akt. Akt transactivates S1P1 and small GTPase Rac1. Also, OxPAPC up-regulates intracellular cAMP, which in turn activates Rap1 and further activates Rac1. Rac1 exerts its activity of cytoskeleton rearrangement through PAK1.
Paper: Sphingolipids Signaling in Lamellipodia Formation and Enhancement of Endothelial Barrier Function. Panfeng Fu, et al. Curr Top Membr. 2018;82:1-31. PMC6383653, F6
Pathway figure: Signaling pathway activated by OxPAPC
